MNXR134732: R06713

Reaction: tetracenomycin B2 (MNXM12988) = tetracenomycin B3 (MNXM3364)
Not balanced or not checked.
Compounds:
- tetracenomycin B2 (MNXM12988; chebi:32199), C22H16O8, charge 0, SMILES COC(=O)C1=C(O)C=C2C=C3C(=O)C4=C(C(=O)C3=C(O)C2=C1C)C(O)=CC(OC)=C4
- tetracenomycin B3 (MNXM3364; chebi:32200), C21H14O8, charge 0, SMILES COC1=CC2=C(C(=O)C3=C(O)C4=C(C)C(C(=O)O)=C(O)C=C4C=C3C2=O)C(O)=C1

The same reaction in each source database:
- ModelSEED rxn04545 (R06713): Tetracenomycin B3 = Tetracenomycin B2
